MNXR119734: reaction in the MetaNetX namespace

Reaction: 3 diphosphate (MNXM11) + ferrichrome A (MNXM149042) + 3 H(+) (MNXM1) + 3 AMP (MNXM728294) + 3 H2O (WATER) = Fe(3+) (MNXM1370984) + 3 methylglutaconyl hydroxy ornithine (MNXM148350) + glycine (MNXM29) + 3 ATP (MNXM3) + 2 L-serine (MNXM737787)
Mass and charge balanced.
EC numbers: 6.3.2

The same reaction in each source database:
- MetaCyc RXN-15951: 3 methylglutaconyl hydroxy ornithine + 3 ATP + glycine + 2 L-serine + Fe3+ => ferrichrome A + 3 AMP + 3 diphosphate + 3 H2O + 3 H+
- ModelSEED rxn45492: 3 ATP + Glycine + 2 L-Serine + Fe+3 + 3 methylglutaconyl hydroxy ornithine = 3 H2O + 3 PPi + 3 AMP + 6 H+ + ferrichrome A
